MNXR181206: alcohol dehydrogenase [NAD(P)+]

Reaction: H(+) + NADPH + Phellandral = NADP(+) + (R)-alpha-terpineol
Mass and charge balanced.
EC numbers: 1.1.1.71 (alcohol dehydrogenase [NAD(P)(+)])

The same reaction in each source database:
- ModelSEED rxn35870 (alcohol dehydrogenase [NAD(P)+]; ALCOHOL-DEHYDROGENASE-NADP+-RXN.c.metaexp.CPD-12467_CPD-14023_NADP_NADPH; alcohol dehydrogenase [NAD(P)]; alcohol:NAD(P)+ oxidoreductase; aldehyde reductase (NADPH/NADH); retinal reductase): NADP + (R)-(+)-alpha-Terpineol = NADPH + H+ + 4-isopropylcyclohexenecarbaldehyde
